methyl indole-3-acetate interconversion

2 reactions in ModelSEED biochemistry, ordered through shared intermediates.

1. RXN-10711.c (rxn21076): H2O + IAA methyl ester <=> H+ + Methanol + Indoleacetate. EC 3.1.1.1
2. RXN-9825.c (rxn25866): S-Adenosyl-L-methionine + Indoleacetate <=> S-Adenosyl-homocysteine + IAA methyl ester. EC 2.1.1.-, 2.1.1.278

Classes: Auxin Biosynthesis; Interconversions; Activation/Inactivation/Interconversion; Plant Hormone Biosynthesis; Hormone Biosynthesis